Alanine and Aspartate Metabolism in Escherichia coli BL21(DE3)
Subsystem of iECD_1391, a genome-scale metabolic model of Escherichia coli BL21(DE3). It holds 10 reactions and 13 genes.

- L-Alanine ⇌ D-Alanine in the cytosol. Alanine racemase (EC 5.1.1.1), encoded by dadX [ECD_01165] or alr [ECD_03925].
- D-Alanine + FAD + H2O → FADH2 + Ammonium + Pyruvate in the cytosol. D-Amino acid dehydrogenase (EC 1.4.99.1), encoded by dadA [ECD_01164].
- 2-Oxoglutarate + L-Alanine ⇌ L-Glutamate + Pyruvate in the cytosol. L-alanine transaminase (EC 2.6.1.2), encoded by yfbQ [ECD_02215] or yfdZ [ECD_02289].
- 2-Oxoglutarate + L-Aspartate ⇌ L-Glutamate + Oxaloacetate in the cytosol. Aspartate transaminase (EC 2.6.1.1), encoded by aspC [ECD_00932].
- L-Asparagine + H2O → L-Aspartate + Ammonium in the periplasm. L-asparaginase (EC 3.5.1.38, 3.5.5.4, 3.5.1.1), encoded by ansB [ECD_02787].
- 3-Methyl-2-oxobutanoate + L-Alanine → Pyruvate + L-Valine in the cytosol. Valine-pyruvate aminotransferase (EC 2.6.1.66), encoded by avtA [ECD_03424].
- L-Asparagine + H2O → L-Aspartate + Ammonium in the cytosol. L-asparaginase (EC 3.5.1.38, 3.5.5.4, 3.5.1.1), encoded by ansA [ECD_01736] or ybiK [ECD_00795].
- L-Aspartate + ATP + L-Glutamine + H2O → AMP + L-Asparagine + L-Glutamate + H+ + Diphosphate in the cytosol. Asparagine synthase (glutamine-hydrolysing) (EC 6.3.5.4), encoded by asnB [ECD_00631].
- L-Aspartate + ATP + Ammonium → AMP + L-Asparagine + H+ + Diphosphate in the cytosol. Asparagine synthetase (EC 6.3.1.1, 6.3.5.4), encoded by asnA [ECD_03628].
- L-Aspartate → Fumarate + Ammonium in the cytosol. L-aspartase (EC 4.3.1.1), encoded by aspA [ECD_04009].